AMP biosynthesis via salvage pathway in Oenococcus oeni (strain ATCC BAA-331 / PSU-1)

Class: Purine metabolism

Sub-pathway: AMP from ADP
Step 1 of 1: Adenylate kinase, gene adk (OEOE_0615), UniProt Q04G65, EC 2.7.4.3
  AMP + ATP = 2 ADP [RHEA:12973]
  Location: Cytoplasm
  Function: Catalyzes the reversible transfer of the terminal phosphate group between ATP and AMP. Plays an important role in cellular energy homeostasis and in adenine nucleotide metabolism.
  Evidence for the pathway: by sequence model

Sub-pathway: AMP from adenine
Step 1 of 1: Adenine phosphoribosyltransferase, gene apt (OEOE_1069), UniProt Q04F01, EC 2.4.2.7
  AMP + diphosphate = 5-phospho-alpha-D-ribose 1-diphosphate + adenine [RHEA:16609]
  Location: Cytoplasm
  Evidence for the pathway: by sequence model
